Single-strand break repair pathways
Base excision repair of oxidative DNA damage and association with cancer and aging. Scott Maynard, et al. Carcinogenesis. 2009 Jan;30(1):2-10. PMC2639036, Fig. 1

Single-strand break repair pathways. BER corrects damaged bases by first generating SSBs, through the activity of glycosylases. An alternative pathway corrects SSBs that arise directly. One of the most common sources of direct SSBs is oxidative attack by endogenous ROS. Filled diamond, damaged or non-conventional bases (e.g. uracil); AP, apurinic/apyrimidinic site; filled circles, dRP abasic residue; circle with star, abasic residue that is refractory to POLβ lyase activity; thick lines, incorporated nucleotides; P, phosphate; UA, unsaturated aldehyde; PG, 3'-phosphoglycolate.

Automatic matches of the figure's words to Homo sapiens gene names (unchecked): SSB, OGG1, POR, PNKP, PCNA, POLB, FEN1, LIG3
